Class: transporter

Members:
- Equilibrative nucleoside transporter 1: SLC29A1 (solute carrier family 29 member 1 (Augustine blood group))
- Equilibrative nucleoside transporter 2: SLC29A2 (solute carrier family 29 member 2)
- Equilibrative nucleoside transporter 3: SLC29A3 (solute carrier family 29 member 3)
- Plasma membrane monoamine transporter: SLC29A4 (solute carrier family 29 member 4)

Target family: SLC29 family